Drug: Tilbroquinol (INN)
KEGG drug D07351

Properties:
* Formula: C10H8BrNO
* Exact mass: 236.9789
* Mol weight: 238.08

Efficacy:
* Amebicide

Classification:
* Anatomical Therapeutic Chemical (ATC) classification > P ANTIPARASITIC PRODUCTS, INSECTICIDES AND REPELLENTS > P01 ANTIPROTOZOALS > P01A AGENTS AGAINST AMOEBIASIS AND OTHER PROTOZOAL DISEASES > P01AA Hydroxyquinoline derivatives > P01AA05 Tilbroquinol
* Antimicrobials > Antiparasitics > Agents against Amebiasis and other antiprotozoals > Hydroxyquinoline derivatives

Comment:
* Quinoline derivative
* ATC code: P01AA05

Cross-references:
* CAS: 7175-09-9
* PubChem: 51091688
* LigandBox: D07351
* NIKKAJI: J227.426D
